A biochemical reaction

## Equation
ATP + L-Phenylalanine + tRNA(Phe) <=> AMP + Diphosphate + L-Phenylalanyl-tRNA(Phe)

## Compounds
* ATP (C00002, C10H16N5O13P3)
* Diphosphate (C00013, H4P2O7)
* AMP (C00020, C10H14N5O7P)
* L-Phenylalanine (C00079, C9H11NO2)
* tRNA(Phe) (C01648)
* L-Phenylalanyl-tRNA(Phe) (C03511, C19H26NO11PR2(C5H8O6PR)n)

## Substrate-product pairs
* tRNA(Phe) / L-Phenylalanyl-tRNA(Phe) (RC00055)
* L-Phenylalanine / L-Phenylalanyl-tRNA(Phe) (RC00523)

## Pathways
* Aminoacyl-tRNA biosynthesis (map00970)

The reaction described above: L-phenylalanine:tRNA(Ala) ligase (AMP-forming)
KEGG reaction R03660

## Enzymes
* phenylalanine---tRNA ligase (EC 6.1.1.20)

## Orthologs
* phenylalanyl-tRNA synthetase alpha chain (FARSA, pheS, K01889): human FARS2, FARSA; budding yeast FRS2, MSF1; Arabidopsis AT3G58140, AT4G39280; E. coli pheS
* phenylalanyl-tRNA synthetase beta chain (FARSB, pheT, K01890): human FARSB; budding yeast FRS1; Arabidopsis AT1G72550; E. coli pheT

## Cross-references
* RHEA: 19416
